lesqueroloyl-CoA (cpd32491) in ModelSEED biochemistry

formula C41H68N7O18P3S, charge -4, mass 1072.006; SMILES CCCCCC[C@@H](O)C/C=C\CCCCCCCCCC(=O)SCCNC(=O)CCNC(=O)[C@H](O)C(C)(C)COP(=O)([O-])OP(=O)([O-])OC[C@H]1O[C@@H](n2cnc3c(N)ncnc32)[C@H](O)[C@@H]1OP(=O)([O-])[O-]; InChIKey JJYIVZKVZZSDMC-GXVFDTDKSA-J

MetaCyc CPD-15366

Formed in:
- NADPH + H+ + trans-lesqueroloyl-CoA => NADP + lesqueroloyl-CoA (rxn43302)
Consumed in:
- H+ + RH + lesqueroloyl-CoA <=> CoA + CPD-17400 (rxn46138)